Candidate Homo sapiens genes, from OCR of the figure and alias matching: DPP4, MASP1, C2, C4A, C4B, CD46, C5, C6, CD59
Candidate Mus musculus genes, from OCR of the figure and alias matching: Masp1, C2, C4a, C4b, C3, Cd46, C6

Caption: The complement cascade and complement targeting therapies. Activation of the complement cascade occurs through three unique pathways: (i) classical, (ii) lectin or mannose-binding lectin (MBL), and (iii) alternative. Classical and lectin activation through C1q binding to antigen-bound antibodies on the cell surface or MBL binding to bacterial carbohydrate motifs. Respectively, leads to cleavage of C4 and C2 generating the C3 convertase (C4bC2b). In the alternative pathway, complement activation occurs spontaneously through hydrolysis of C3 which binds factor B split product (Bb) to form the C3 convertase (C3bBb). Both C3 convertases cleave C3 yielding C3a and C3b products, the latter of which continues to amplify the cascade. Regulation of this amplification through Factor H and CD46, both in conjunction with Factor I, leads to inactivation of C3b as iC3b. C3b can further bind with C3 Convertases yielding C5 convertases (C4b2bC3b and C3bBbC3b) which cleaves C5 to C5a and C5b. The decay accelerating factor (DAF) competitively inhibits C3 and C5 convertase activity by facilitating disassociation of the assembled enzymes. C3a and C5a split products are signaling molecules which bind the g protein coupled receptors C3aR and C5Ar, respectively. C5b binds to C6-9 to form the membrane attack complex (MAC) which promotes cell injury through pore formation in the cell membrane. This step is inherently regulated by CD59. Further regulation of this pathway through complement-targeted therapeutics (red boxes) include C1-INH, dipeptidyl peptidase-4 (DPP-4), eculizumab, and C3aR and C5aR inhibitors.
Paper: Complement, a Therapeutic Target in Diabetic Kidney Disease. Kelly Budge, et al. Front Med (Lausanne). 2020;7:599236. PMC7858668, F2
Pathway figure: Complement cascade and complement targeting therapies
